MNXR185888: reaction in the MetaNetX namespace

Reaction: indole carboxyl tetrahydro-thiazole (MNXM11863) + Acceptor (MNXM8975) = dihydrocamalexic acid (MNXM163356) + a reduced two electron carrier (MNXM36)
Not balanced or not checked.
Compounds:
- indole carboxyl tetrahydro-thiazole (MNXM11863; seedM:cpd27290), C12H11N2O2S, charge -1, SMILES O=C([O-])C1CSC(C2=CNC3=CC=CC=C32)N1
- Acceptor (MNXM8975; keggC:C00028)
- dihydrocamalexic acid (MNXM163356; chebi:47794), C12H10N2O2S, charge 0, SMILES O=C(O)C1CSC(C2=CNC3=C2C=CC=C3)=N1
- a reduced two electron carrier (MNXM36; metacycM:Donor-H2), H4*, charge 0, SMILES [H][*]([H])([H])[H]
EC numbers: 1.5.-.-

The same reaction in each source database:
- ModelSEED rxn44704: Acceptor + indole carboxyl tetrahydro-thiazole = Donor-H2 + 2-(indole-3-yl)-4,5-dihydro-1,3-thiazole-4-carboxylic acid
